Thyroglobulin-aminoacrylates (cpd28270) in ModelSEED biochemistry

formula C3H3NOR2, charge 0; SMILES *NC(=C)C(*)=O

Synonyms: CPD-17449; a [LarE]-dehydroalanine; a [protein]-2,3-didehydroalanine; a [protein]-2-aminoacrylate; a [protein]-2-aminoacrylic acid; a [protein]-2-aminoprop-2-enoate; a [protein]-alpha,beta-dehydroalanine; a [protein]-alpha-aminoacrylate

MetaCyc CPD-17449, CPD-20512, Thyroglobulin-aminoacrylates; ChEBI 90873

Formed in:
- H2O2 + Thyroglobulin-3-5-diiodotyrosines + Thyroglobulin-3-iodotyrosines <=> 2 H2O + H+ + Thyroglobulin-aminoacrylates + Thyroglobulin-triiodothyronines (rxn20944, EC 1.11.1.8)
- H2O2 + 2 Thyroglobulin-3-5-diiodotyrosines <=> 2 H2O + H+ + Thyroglobulin-L-thyroxines + Thyroglobulin-aminoacrylates (rxn20946, EC 1.11.1.8)
- ATP + L-Cysteine-Desulfurases + P2CMN <=> PPi + AMP + 2 H+ + Thyroglobulin-aminoacrylates + PCTMN (rxn42969, EC 4.4.1.37)
- CPD-20511 <=> 2 H+ + Thyroglobulin-aminoacrylates + PCTMN (rxn44676)
- CPD-20517 <=> 2 H+ + Thyroglobulin-aminoacrylates + P2TMN (rxn45816)
- NAD + Glycine + PROT-CYS <=> 3 H2O + 3 H+ + Nicotinamide + 2-carboxylate-4-methyl-5-beta-(ethyl adenosine 5-diphosphate) thiazole + Thyroglobulin-aminoacrylates (rxn47854, EC 2.4.2.60)
- ATP + L-Cysteine-Desulfurases + PCTMN <=> PPi + AMP + 2 H+ + Thyroglobulin-aminoacrylates + P2TMN (rxn47946)
- Charged-GLT-tRNAs + Protein-Serines <=> L-Glutamate + H+ + GLT-tRNAs + Thyroglobulin-aminoacrylates (rxn58308)
- a [protein]-3-O-(L-glutamyl)-L-serine <=> L-Glutamate + 2 H+ + Thyroglobulin-aminoacrylates (rxn59758)